EC 7.2.2.1: Na+-transporting two-sector ATPase (BRENDA) (part 1 of 2)
Reaction: ATP + H2O + n Na+[side 1] = ADP + phosphate + n Na+[side 2]
Class: Translocases > Catalysing the translocation of inorganic cations > Linked to the hydrolysis of a nucleoside triphosphate
Synonyms: V-ATPase, ATP synthase, vacuolar-type Na+-ATPase, Na+-translocating ATPase, Na+-translocating F1FO-ATPase, vacuolar-type Na+-translocating ATPase, F1FO-ATPase, Lipid-binding protein, Na+-ATPase, F-type ATP synthase, vacuolar Na+-translocating ATPase, V-type Na+-ATPase, sodium ion-pumping adenosine triphosphatase, Na+ V-ATPase, Ntp, Na+-translocating V-ATPase, Na+-transporting V-ATPase, vacuole-type ATPase, Na+ pump, KPA1, A1AO ATP synthase, Na+-transporting P-type ATPase, Na+-transporting two-sector ATPase, ATP phosphohydrolase (Na+-transporting), Na+-transporting FoF1 ATP synthase, Na+(Li+, K+)/H+ antiporter, UmpAB
BRENDA pathways: oxidative phosphorylation
KEGG pathways: Biosynthesis of secondary metabolites; Purine metabolism
MetaCyc pathways: ATP biosynthesis

Protein in Enterococcus hirae: studied in [Takase 1999, Takase 1994, Solioz 1994, Murata 2000, Murata 1997, Kakinuma 1999, Murata 1996, Kakinuma 1994, Murata 2001, Murata 2002, Murata 2005a, Murata 2005b, Murata 2008]; ATCC 9790 [Kawano 2002]; genes ntpE and ntpF [Yamamoto 2008]
Natural substrates and products in Enterococcus hirae: enzyme is induced when cells are grown on media rich in sodium [Kakinuma 1999]; the transcription of the Na+-ATPase operon is regulated by the intracellular concentration of Na+ [Murata 1996]; ATP + H2O + Na+/in -> ADP + phosphate + Na+/out [Yamamoto 2008, Murata 2008]
Substrates and products in Enterococcus hirae: ATP + H2O -> ADP + phosphate (translocation of Li+) [Takase 1999, Murata 1997, Kakinuma 1999]; ATP + H2O -> ADP + phosphate (translocation of Na+) [Takase 1999, Takase 1994]; Glu139 of the NtpK proteolipid subunit is binding site of Na+ or Li+ for translocation [Takase 1999]; ATP + H2O -> ADP + phosphate [Solioz 1994, Murata 2000, Murata 1996]; ATP + H2O -> ADP + phosphate (nucleotides are hydrolyzed in the order of decreasing activity: GTP, CTP, UTP, ATP) [Kakinuma 1994]; CTP + H2O -> CDP + H2O (nucleotides are hydrolyzed in the order of decreasing activity: GTP, CTP, UTP, ATP) [Kakinuma 1994]; GTP + H2O -> GDP + phosphate (Na+-translocating activity, GTP is hydrolyzed as the best substrate) [Kakinuma 1994]; UTP + H2O -> UDP + H2O (nucleotides are hydrolyzed in the order of decreasing activity: GTP, CTP, UTP, ATP) [Kakinuma 1994]; ATP + H2O + Li+/in -> ADP + phosphate + Li+/out (coupled to Li+ translocation across the cytoplasmic membrane) [Murata 2001]; ATP + H2O + Na+/in -> ADP + phosphate + Na+/out (coupled to Na+ translocation across the cytoplasmic membrane) [Murata 2001]; ATP + H2O + Na+/in <=> ADP + phosphate + Na+/out [Kawano 2002]; ATP + H2O + Na+/in -> ADP + phosphate + Na+/out (the purified rotor ring, i.e. K-ring, of the V-ATPase binds one Na+ ion per K-monomer with high affinity. Interaction with the stator subunit, i.e. I-subunit, is essential for Na binding to or release from the K-ring, respectively, ion translocation model, overview) [Murata 2008]; K+, Tl+, Rb+, and Cs+ cannot substitute Na+ [Murata 2008]
Cofactors in Enterococcus hirae: ATP [Yamamoto 2008, Murata 2008]
Metals and ions in Enterococcus hirae: Li+ (translocation of Li+) [Takase 1999, Murata 1997, Kakinuma 1999]; Na+ (the enzyme has Na+-translocating activity) [Takase 1999, Takase 1994, Solioz 1994, Murata 2000, Murata 1997, Kakinuma 1999, Murata 1996, Kakinuma 1994]; Na+ (6 Na+ are bound per enzyme molecule by a singly high affinity, about two-thirds of the Na+ binding sites of the Na+ ATPase are readily acessible from the aqueous phase) [Murata 2000]; Li+ (enzyme activity is strictly dependent on the presence of Na+ or Li+ ions) [Murata 1997]; Na+ (enzyme activity is strictly dependent on the presence of Na+ or Li+ ions) [Murata 1997]; Li+ (ATP hydrolytic activity absolutely requires Na+ or Li+) [Kakinuma 1999]; Na+ (ATP hydrolytic activity absolutely requires Na+ or Li+) [Kakinuma 1999]; Na+ (no stimulation by Na+) [Kakinuma 1994]
Inhibitors (-) in Enterococcus hirae: ATPgammaS (inhibits ATPase activity but not the Na+ binding capacity of the enzyme) [Murata 2000]; destruxin B [Murata 1997, Kakinuma 1999]; N,N'-dicyclohexylcarbodiimide [Murata 1997, Kakinuma 1994]; NEM [Murata 1997, Kakinuma 1999, Kakinuma 1994]; NO3- (KNO3-) [Murata 1997]; 7-Chloro-4-nitrobenzo-2-oxa-1,3-diazole [Kakinuma 1994]; NO3- [Kakinuma 1994]; destruxin B (peptidic antibiotic, inhibits the ATPase activity) [Murata 2001]; not inhibited by amiloride, vanadate or azide [Murata 2001]; N,N'-dicyclohexylcarbodiimide (inhibits in a pH dependent manner, binding covalently to acidic amino acid residues, inactivation is prevented by the presence of Na+ and Li+) [Murata 2001]; N-ethylmaleimide (inhibition of ATPase activity) [Murata 2001]; NO3- (inhibition of ATPase activity) [Murata 2001]; in contrast with other V-type ATPases, the enzyme is not inhibited by N-ethylmaleimide [Murata 2002]; H+ (competitively inhibits binding of Na+ to the K-ring of the enzyme, binding structure, overview) [Murata 2008]; Li+ (competitively inhibits binding of Na+ to the K-ring of the enzyme, binding structure, overview) [Murata 2008]
Ki in Enterococcus hirae: 0.03 mM for destruxin B [Murata 2001]; 0.2 mM for N-ethylmaleimide [Murata 2001]; 37 mM for NO3- [Murata 2001]
KM in Enterococcus hirae: 0.5 mM for ATP [Murata 1997]; 0.02 mM for Na+/in (pH 8) [Murata 2001]; 0.06 mM for Li+/in (pH 8) [Murata 2001]; 3.5 mM for Li+/in (pH 8) [Murata 2001]; 4 mM for Na+/in (pH 8) [Murata 2001]; 0.002 mM for Na+/in (biphasic affinity) [Kawano 2002]; 5 mM for Na+/in (biphasic affinity) [Kawano 2002]; Na+ binding kinetics [Murata 2008]
Specific activity in Enterococcus hirae: 4.73 µmol/min/mg [Kakinuma 1994]; 0.00024 µmol/min/mg (ATPase activity, R573K mutant, pH 8.8, 20 mM NaCl) [Kawano 2002]; 0.00114 µmol/min/mg (ATPase activity, wild type enzyme, pH 8.8, 20 mM NaCl) [Kawano 2002]
Localisation in Enterococcus hirae: vacuole [Takase 1999, Takase 1994, Solioz 1994]; plasma membrane [Murata 1997]; membrane [Kakinuma 1999, Kakinuma 1994]; vacuolar membrane (the enzyme is orientated to the cytoplasmic side, structural model of V-ATPase, overview) [Yamamoto 2008]
Post-translational modification in Enterococcus hirae: lipoprotein (contains the NtpK proteolipid subunit) [Takase 1999]
Variants in Enterococcus hirae: A236C (mutant of NtpA subunit with higher sensitivity for NEM) [Kakinuma 1999]; A236C (mutant enzyme is inhibited by N-ethylmaleimide) [Murata 2002]; R573E (inactive mutant) [Kawano 2002]; R573K (mutant can grow in alcaline medium) [Kawano 2002]; R573L (inactive mutant) [Kawano 2002]; R573Q (inactive mutant) [Kawano 2002]
Subunits in Enterococcus hirae: x * 14255, NtpF, + x * 75619, NtpI, + x * 16036, NtpK, + x * 22699, NtpE, + x * 38162, NtpC, + x * 11409, NtpG, + x * 65766, NtpA, + x * 51139, NtpB, + x * 27093, NtpD, + x * 7164, NtpH, x * 48869, NtpJ, calculation from nucleotide sequence [Takase 1994]; x * 8000 + x * 14000 + x * 15000 + x * 24000 + x * 27000 + x * 38000 + x * 52000 + x * 65000 + x * 69000, SDS-PAGE [Murata 1997]; x * 66000, subunitA, + x * 51000, subunit B, + x * 76000, subunit I, + x * 38000, subunit C, + x * 27000, subunit D, + x * 23000, subunit E, + x * 16000, subunit K, + x * 14000, subunit F, + x * 11000, subunit G [Kakinuma 1999]; NtpA3, NtpB3, NtpD1, 3 * 6000 + 3 * 52000 + 1 * 29000, SDS-PAGE [Kakinuma 1994]; multimer (3 * 66000 + 3 * 51000 + 1 * 38000 + 1 * 27000 + 3 * 23000 + 2 (or 3) * 14000 + 4 (or 6) * 11000 + 1 * 76000 + 2 (or 3) * 16000, SDS-PAGE) [Murata 2001]; the peripheral stalk of Na+-translocating V-ATPase of Enterococcus hirae is composed of NtpE and NtpF subunits together with the N-terminal hydrophilic domain of NtpI, structural model of V-ATPase, overview. Subunit interaction analysis by pulldown assay and surface plasmon resonance, detailed overview [Yamamoto 2008]
Molecular weight in Enterococcus hirae: 7164 Da (x * 14255, NtpF, + x * 75619, NtpI, + x * 16036, NtpK, + x * 22699, NtpE, + x * 38162, NtpC, + x * 11409, NtpG, + x * 65766, NtpA, + x * 51139, NtpB, + x * 27093, NtpD, + x * 7164, NtpH, x * 48869, NtpJ, calculation from nucleotide sequence) [Takase 1994]; 11409 Da (x * 14255, NtpF, + x * 75619, NtpI, + x * 16036, NtpK, + x * 22699, NtpE, + x * 38162, NtpC, + x * 11409, NtpG, + x * 65766, NtpA, + x * 51139, NtpB, + x * 27093, NtpD, + x * 7164, NtpH, x * 48869, NtpJ, calculation from nucleotide sequence) [Takase 1994]; 14255 Da (x * 14255, NtpF, + x * 75619, NtpI, + x * 16036, NtpK, + x * 22699, NtpE, + x * 38162, NtpC, + x * 11409, NtpG, + x * 65766, NtpA, + x * 51139, NtpB, + x * 27093, NtpD, + x * 7164, NtpH, x * 48869, NtpJ, calculation from nucleotide sequence) [Takase 1994]; 16036 Da (x * 14255, NtpF, + x * 75619, NtpI, + x * 16036, NtpK, + x * 22699, NtpE, + x * 38162, NtpC, + x * 11409, NtpG, + x * 65766, NtpA, + x * 51139, NtpB, + x * 27093, NtpD, + x * 7164, NtpH, x * 48869, NtpJ, calculation from nucleotide sequence) [Takase 1994]; 22699 Da (x * 14255, NtpF, + x * 75619, NtpI, + x * 16036, NtpK, + x * 22699, NtpE, + x * 38162, NtpC, + x * 11409, NtpG, + x * 65766, NtpA, + x * 51139, NtpB, + x * 27093, NtpD, + x * 7164, NtpH, x * 48869, NtpJ, calculation from nucleotide sequence) [Takase 1994]; 27093 Da (x * 14255, NtpF, + x * 75619, NtpI, + x * 16036, NtpK, + x * 22699, NtpE, + x * 38162, NtpC, + x * 11409, NtpG, + x * 65766, NtpA, + x * 51139, NtpB, + x * 27093, NtpD, + x * 7164, NtpH, x * 48869, NtpJ, calculation from nucleotide sequence) [Takase 1994]; 38162 Da (x * 14255, NtpF, + x * 75619, NtpI, + x * 16036, NtpK, + x * 22699, NtpE, + x * 38162, NtpC, + x * 11409, NtpG, + x * 65766, NtpA, + x * 51139, NtpB, + x * 27093, NtpD, + x * 7164, NtpH, x * 48869, NtpJ, calculation from nucleotide sequence) [Takase 1994]; 48869 Da (x * 14255, NtpF, + x * 75619, NtpI, + x * 16036, NtpK, + x * 22699, NtpE, + x * 38162, NtpC, + x * 11409, NtpG, + x * 65766, NtpA, + x * 51139, NtpB, + x * 27093, NtpD, + x * 7164, NtpH, x * 48869, NtpJ, calculation from nucleotide sequence) [Takase 1994]; 51139 Da (x * 14255, NtpF, + x * 75619, NtpI, + x * 16036, NtpK, + x * 22699, NtpE, + x * 38162, NtpC, + x * 11409, NtpG, + x * 65766, NtpA, + x * 51139, NtpB, + x * 27093, NtpD, + x * 7164, NtpH, x * 48869, NtpJ, calculation from nucleotide sequence) [Takase 1994]; 65766 Da (x * 14255, NtpF, + x * 75619, NtpI, + x * 16036, NtpK, + x * 22699, NtpE, + x * 38162, NtpC, + x * 11409, NtpG, + x * 65766, NtpA, + x * 51139, NtpB, + x * 27093, NtpD, + x * 7164, NtpH, x * 48869, NtpJ, calculation from nucleotide sequence) [Takase 1994]
Molecular weight in Enterococcus hirae: 75619 Da (x * 14255, NtpF, + x * 75619, NtpI, + x * 16036, NtpK, + x * 22699, NtpE, + x * 38162, NtpC, + x * 11409, NtpG, + x * 65766, NtpA, + x * 51139, NtpB, + x * 27093, NtpD, + x * 7164, NtpH, x * 48869, NtpJ, calculation from nucleotide sequence) [Takase 1994]; 8000 Da (x * 8000 + x * 14000 + x * 15000 + x * 24000 + x * 27000 + x * 38000 + x * 52000 + x * 65000 + x * 69000, SDS-PAGE) [Murata 1997]; 14000 Da (x * 8000 + x * 14000 + x * 15000 + x * 24000 + x * 27000 + x * 38000 + x * 52000 + x * 65000 + x * 69000, SDS-PAGE) [Murata 1997]; 15000 Da (x * 8000 + x * 14000 + x * 15000 + x * 24000 + x * 27000 + x * 38000 + x * 52000 + x * 65000 + x * 69000, SDS-PAGE) [Murata 1997]; 24000 Da (x * 8000 + x * 14000 + x * 15000 + x * 24000 + x * 27000 + x * 38000 + x * 52000 + x * 65000 + x * 69000, SDS-PAGE) [Murata 1997]; 27000 Da (x * 8000 + x * 14000 + x * 15000 + x * 24000 + x * 27000 + x * 38000 + x * 52000 + x * 65000 + x * 69000, SDS-PAGE) [Murata 1997]; 38000 Da (x * 8000 + x * 14000 + x * 15000 + x * 24000 + x * 27000 + x * 38000 + x * 52000 + x * 65000 + x * 69000, SDS-PAGE) [Murata 1997]; 52000 Da (x * 8000 + x * 14000 + x * 15000 + x * 24000 + x * 27000 + x * 38000 + x * 52000 + x * 65000 + x * 69000, SDS-PAGE) [Murata 1997]; 65000 Da (x * 8000 + x * 14000 + x * 15000 + x * 24000 + x * 27000 + x * 38000 + x * 52000 + x * 65000 + x * 69000, SDS-PAGE) [Murata 1997]; 69000 Da (x * 8000 + x * 14000 + x * 15000 + x * 24000 + x * 27000 + x * 38000 + x * 52000 + x * 65000 + x * 69000, SDS-PAGE) [Murata 1997]; 11000 Da (x * 66000, subunitA, + x * 51000, subunit B, + x * 76000, subunit I, + x * 38000, subunit C, + x * 27000, subunit D, + x * 23000, subunit E, + x * 16000, subunit K, + x * 14000, subunit F, + x * 11000, subunit G) [Kakinuma 1999]; 14000 Da (x * 66000, subunitA, + x * 51000, subunit B, + x * 76000, subunit I, + x * 38000, subunit C, + x * 27000, subunit D, + x * 23000, subunit E, + x * 16000, subunit K, + x * 14000, subunit F, + x * 11000, subunit G) [Kakinuma 1999]; 16000 Da (x * 66000, subunitA, + x * 51000, subunit B, + x * 76000, subunit I, + x * 38000, subunit C, + x * 27000, subunit D, + x * 23000, subunit E, + x * 16000, subunit K, + x * 14000, subunit F, + x * 11000, subunit G) [Kakinuma 1999]; 23000 Da (x * 66000, subunitA, + x * 51000, subunit B, + x * 76000, subunit I, + x * 38000, subunit C, + x * 27000, subunit D, + x * 23000, subunit E, + x * 16000, subunit K, + x * 14000, subunit F, + x * 11000, subunit G) [Kakinuma 1999]
Molecular weight in Enterococcus hirae: 27000 Da (x * 66000, subunitA, + x * 51000, subunit B, + x * 76000, subunit I, + x * 38000, subunit C, + x * 27000, subunit D, + x * 23000, subunit E, + x * 16000, subunit K, + x * 14000, subunit F, + x * 11000, subunit G) [Kakinuma 1999]; 38000 Da (x * 66000, subunitA, + x * 51000, subunit B, + x * 76000, subunit I, + x * 38000, subunit C, + x * 27000, subunit D, + x * 23000, subunit E, + x * 16000, subunit K, + x * 14000, subunit F, + x * 11000, subunit G) [Kakinuma 1999]; 51000 Da (x * 66000, subunitA, + x * 51000, subunit B, + x * 76000, subunit I, + x * 38000, subunit C, + x * 27000, subunit D, + x * 23000, subunit E, + x * 16000, subunit K, + x * 14000, subunit F, + x * 11000, subunit G) [Kakinuma 1999]; 66000 Da (x * 66000, subunitA, + x * 51000, subunit B, + x * 76000, subunit I, + x * 38000, subunit C, + x * 27000, subunit D, + x * 23000, subunit E, + x * 16000, subunit K, + x * 14000, subunit F, + x * 11000, subunit G) [Kakinuma 1999]; 76000 Da (x * 66000, subunitA, + x * 51000, subunit B, + x * 76000, subunit I, + x * 38000, subunit C, + x * 27000, subunit D, + x * 23000, subunit E, + x * 16000, subunit K, + x * 14000, subunit F, + x * 11000, subunit G) [Kakinuma 1999]; 6000 Da (NtpA3, NtpB3, NtpD1, 3 * 6000 + 3 * 52000 + 1 * 29000, SDS-PAGE) [Kakinuma 1994]; 29000 Da (NtpA3, NtpB3, NtpD1, 3 * 6000 + 3 * 52000 + 1 * 29000, SDS-PAGE) [Kakinuma 1994]; 52000 Da (NtpA3, NtpB3, NtpD1, 3 * 6000 + 3 * 52000 + 1 * 29000, SDS-PAGE) [Kakinuma 1994]; 400000 Da (gel filtration) [Kakinuma 1994]; 11000 Da (3 * 66000 + 3 * 51000 + 1 * 38000 + 1 * 27000 + 3 * 23000 + 2 (or 3) * 14000 + 4 (or 6) * 11000 + 1 * 76000 + 2 (or 3) * 16000, SDS-PAGE) [Murata 2001]; 14000 Da (3 * 66000 + 3 * 51000 + 1 * 38000 + 1 * 27000 + 3 * 23000 + 2 (or 3) * 14000 + 4 (or 6) * 11000 + 1 * 76000 + 2 (or 3) * 16000, SDS-PAGE) [Murata 2001]; 16000 Da (3 * 66000 + 3 * 51000 + 1 * 38000 + 1 * 27000 + 3 * 23000 + 2 (or 3) * 14000 + 4 (or 6) * 11000 + 1 * 76000 + 2 (or 3) * 16000, SDS-PAGE) [Murata 2001]; 23000 Da (3 * 66000 + 3 * 51000 + 1 * 38000 + 1 * 27000 + 3 * 23000 + 2 (or 3) * 14000 + 4 (or 6) * 11000 + 1 * 76000 + 2 (or 3) * 16000, SDS-PAGE) [Murata 2001]; 27000 Da (3 * 66000 + 3 * 51000 + 1 * 38000 + 1 * 27000 + 3 * 23000 + 2 (or 3) * 14000 + 4 (or 6) * 11000 + 1 * 76000 + 2 (or 3) * 16000, SDS-PAGE) [Murata 2001]; 38000 Da (3 * 66000 + 3 * 51000 + 1 * 38000 + 1 * 27000 + 3 * 23000 + 2 (or 3) * 14000 + 4 (or 6) * 11000 + 1 * 76000 + 2 (or 3) * 16000, SDS-PAGE) [Murata 2001]
Molecular weight in Enterococcus hirae: 51000 Da (3 * 66000 + 3 * 51000 + 1 * 38000 + 1 * 27000 + 3 * 23000 + 2 (or 3) * 14000 + 4 (or 6) * 11000 + 1 * 76000 + 2 (or 3) * 16000, SDS-PAGE) [Murata 2001]; 66000 Da (3 * 66000 + 3 * 51000 + 1 * 38000 + 1 * 27000 + 3 * 23000 + 2 (or 3) * 14000 + 4 (or 6) * 11000 + 1 * 76000 + 2 (or 3) * 16000, SDS-PAGE) [Murata 2001]; 76000 Da (3 * 66000 + 3 * 51000 + 1 * 38000 + 1 * 27000 + 3 * 23000 + 2 (or 3) * 14000 + 4 (or 6) * 11000 + 1 * 76000 + 2 (or 3) * 16000, SDS-PAGE) [Murata 2001]; 240000 Da (V0 domain) [Murata 2005a]; 500000 Da (V1 domain) [Murata 2005a]
pH optimum in Enterococcus hirae: 8.6-9 [Kakinuma 1999]; 6 [Kakinuma 1994]; 8-9 [Murata 2001]
Stability in Enterococcus hirae: without glycerol, the purified enzyme, 1 mg/ml in 50 mM Tris-HCl, pH 7.5 is inactivated by overnight exposure to 4°C [Kakinuma 1994]
Storage in Enterococcus hirae: -20°C, solubilized enzyme is stable for at least 3 months [Murata 1997]; 4°C, solubilized enzyme is stable for at least 1 week [Murata 1997]
Crystal structure in Enterococcus hirae: 0.005 ml of 2 mg/ml purified K-ring in 20 mM Tris-HCl, pH 7.5, 100 mM LiCl, 10% glycerol, and 0.32 mM n-dodecyl-beta-D-maltoside by sitting drop vapor diffusion method, mixing with 0.005 ml of reservoir solution consisting of 100 mM Tris-HCl, pH 7.5, 4% glycerol, 240 mM potassium citrate, 1.2 mM undecylmaltoside, and 34% PEG 400, at 20°C, in presence or absence of 10 mM NaCl, first appearance after 3 days, maximal size after 3 weeks, X-ray diffraction structure determination and analysis at 2.8 A resolution [Murata 2008]
Cloning in Enterococcus hirae: genes ntpE and ntpF encoding the two subunits of the enzyme, expression of both subunits and the N-terminal soluble domain of NtpI as His-tagged proteins in Escherichia coli strain BL21(DE3) [Yamamoto 2008]
Purification in Enterococcus hirae: using anion-exchange and gel filtration chromatography [Murata 2002]; purification of a His-tagged enzyme by affinity column chromatography [Kawano 2002]; separate purification of His-tagged NtpE and NtpF, and His-tagged N-terminal hydrophilic domain of NtpI by nickel affinity and ion exchange chromatography, and gel filtration [Yamamoto 2008]; purification of the V-ATPase and isolation of the K-ring by by anion exchange chromatography and gel filtration [Murata 2008]
Names used in Enterococcus hirae: V-ATPase [Takase 1999, Takase 1994, Solioz 1994, Murata 2000, Kakinuma 1999, Murata 1996, Murata 2001]; Na+-translocating ATPase [Murata 2001]; V-type Na+-ATPase [Murata 2005a, Murata 2005b]; vacuolar Na+-translocating ATPase [Murata 2005a]; Na+-ATPase [Murata 2005b]; sodium ion-pumping adenosine triphosphatase [Murata 2005b]; Na+-translocating V-ATPase [Yamamoto 2008]; Na+-transporting V-ATPase [Murata 2008]; vacuole-type ATPase [Murata 2008]

Protein in Acetobacterium woodii: studied in [Rahlfs 1997, Forster 1995, Reidlinger 1994]; homoacetogenic Gram-positive bacterium [Muller 2001]
Substrates and products in Acetobacterium woodii: ATP + H2O -> ADP + phosphate [Rahlfs 1997, Forster 1995, Reidlinger 1994]; the length of the C-terminus as well as specific residues located in the cytoplasmic membrane are important for Na+ transport [Rahlfs 1997]; CTP + H2O -> CDP + H2O (at 9% of the activity with ATP) [Reidlinger 1994]; GTP + H2O -> GDP + phosphate (hydrolyzed at 31% of the activity with ATP) [Reidlinger 1994]; ITP + H2O -> ? (hydrolyzed at 39% of the activity with ATP) [Reidlinger 1994]; UTP + H2O -> UDP + H2O (at 4% of the activity with ATP) [Reidlinger 1994]; ADP + phosphate + Na+/out <=> ATP + H2O + Na+/in [Muller 2001]; CDP + phosphate + Na+/out <=> CTP + H2O + Na+/in (lower activity compared to ADP) [Muller 2001]; GDP + phosphate + Na+/out <=> GTP + H2O + Na+/in (lower activity compared to ADP) [Muller 2001]; IDP + phosphate + Na+/out <=> ITP + H2O + Na+/in (lower activity compared to ADP) [Muller 2001]; UDP + phosphate + Na+/out <=> UTP + H2O + Na+/in (lower activity compared to ADP) [Muller 2001]
Metals and ions in Acetobacterium woodii: Na+ (the enzyme has Na+-translocating activity) [Rahlfs 1997, Forster 1995, Reidlinger 1994]; Mg2+ (activity is dependent on MgATP, at pH 8.5 optimal Mg2+ concentration is 2 mM) [Reidlinger 1994]; Na+ (strictly dependent on Na+, Km: 0.4 mM) [Reidlinger 1994]; Li+ (75% of the maximal activity compared to saturating Na+ concentrations) [Muller 2001]; Mg2+ (necessary for ATPase activity) [Muller 2001]; SO32- [Muller 2001]
Activators (+) in Acetobacterium woodii: sulfite (stimulates activity) [Reidlinger 1994]
Inhibitors (-) in Acetobacterium woodii: 5-(N,N-hexamethylene)-amiloride [Reidlinger 1994]; 5-(N-ethyl-N-isopropyl)-amiloride [Reidlinger 1994]; ADP [Reidlinger 1994]; azide [Reidlinger 1994]; Ca2+ [Reidlinger 1994]; Cr2+ [Reidlinger 1994]; Cu2+ [Reidlinger 1994]; N,N'-dicyclohexylcarbodiimide (reacts with the 4800 Da subunit) [Reidlinger 1994]; N-10-benzylamiloride [Reidlinger 1994]; Ni2+ [Reidlinger 1994]; NO3- [Reidlinger 1994]; 5-(N,N-Hexamethylene)amiloride (70% inhibition at 0.1 mM, Na+ protects against inactivation) [Muller 2001]; 5-(N-ethyl-N-isopropyl)amiloride (70% inhibition at 0.1 mM, Na+ protects against inactivation) [Muller 2001]; azide (inhibition of both ATPase and Na+ translocation activities) [Muller 2001]; diethylstilbestrol (30% inhibition at 0.001 mM) [Muller 2001]; not inhibited by vanadate [Muller 2001]; N,N'-dicyclohexylcarbodiimide (inhibition of both ATPase and Na+ translocation activities, complete inhibition at 0.005 mM) [Muller 2001]; N-10-benzylamiloride (70% inhibition at 0.1 mM, Na+ protects against inactivation) [Muller 2001]; NO3- (50% inhibition at 10 mM) [Muller 2001]; tributyltin (85% inhibition at 0.001 mM) [Muller 2001]; Venturicidin (inhibition of both ATPase and Na+ translocation activities) [Muller 2001]
KM in Acetobacterium woodii: 0.4 mM for ATP [Muller 2001]; 0.4 mM for Na+/out (pH 7.5) [Muller 2001]
Localisation in Acetobacterium woodii: cytoplasmic membrane [Rahlfs 1997]; membrane [Reidlinger 1994]
Subunits in Acetobacterium woodii: x * 4800 + x * 15000 + x * 19000 + x * 35000 + x * 52000 + x * 57000, at least 6 subunits, SDS-PAGE [Reidlinger 1994]; oligomer (? * 57000 + ? * 52000 + ? * 35000 + ? * 19000 + ? * 16000 + ? * 4800, SDS-PAGE) [Muller 2001]
Molecular weight in Acetobacterium woodii: 15000 Da (x * 4800 + x * 15000 + x * 19000 + x * 35000 + x * 52000 + x * 57000, at least 6 subunits, SDS-PAGE) [Reidlinger 1994]; 19000 Da (x * 4800 + x * 15000 + x * 19000 + x * 35000 + x * 52000 + x * 57000, at least 6 subunits, SDS-PAGE) [Reidlinger 1994]; 35000 Da (x * 4800 + x * 15000 + x * 19000 + x * 35000 + x * 52000 + x * 57000, at least 6 subunits, SDS-PAGE) [Reidlinger 1994]; 52000 Da (x * 4800 + x * 15000 + x * 19000 + x * 35000 + x * 52000 + x * 57000, at least 6 subunits, SDS-PAGE) [Reidlinger 1994]; 57000 Da (x * 4800 + x * 15000 + x * 19000 + x * 35000 + x * 52000 + x * 57000, at least 6 subunits, SDS-PAGE) [Reidlinger 1994]; 16000 Da (? * 57000 + ? * 52000 + ? * 35000 + ? * 19000 + ? * 16000 + ? * 4800, SDS-PAGE) [Muller 2001]; 19000 Da (? * 57000 + ? * 52000 + ? * 35000 + ? * 19000 + ? * 16000 + ? * 4800, SDS-PAGE) [Muller 2001]; 35000 Da (? * 57000 + ? * 52000 + ? * 35000 + ? * 19000 + ? * 16000 + ? * 4800, SDS-PAGE) [Muller 2001]; 52000 Da (? * 57000 + ? * 52000 + ? * 35000 + ? * 19000 + ? * 16000 + ? * 4800, SDS-PAGE) [Muller 2001]; 57000 Da (? * 57000 + ? * 52000 + ? * 35000 + ? * 19000 + ? * 16000 + ? * 4800, SDS-PAGE) [Muller 2001]; 590000 Da (gel filtration) [Muller 2001]
pH optimum in Acetobacterium woodii: 5.5-6 (in presence of 0.1 mM Na+) [Reidlinger 1994]; 7-9 (in presence of 5 mM Na+) [Reidlinger 1994]; 5.5-6 (at 0.1 mM of Na+) [Muller 2001]; 7.5-9 (at 5 mM of Na+) [Muller 2001]
Temperature optimum in Acetobacterium woodii: 50-55 °C [Reidlinger 1994]
Thermal stability in Acetobacterium woodii: 40 °C (stable for longer periods) [Reidlinger 1994]; 50-55 °C (stable for 5-10 min) [Reidlinger 1994]
Names used in Acetobacterium woodii: F1FO-ATPase [Rahlfs 1997, Forster 1995, Reidlinger 1994]

Protein in Caloramator fervidus: ntpD (Q2EQR4), atpB (Q2EQR5), ntpA (Q2EQR6), ntpG (Q2EQR7), SAMN05660865_00859 (Q2EQR8), atpE (Q2EQR9), SAMN05660865_00861 (Q2EQS0), SAMN05660865_00862 (Q2EQS1), SAMN05660865_00863 (Q2EQS2) (ntpD (Q2EQR4): gene ntpD; strain ATCC 43024, ntpFIKECGABD operon contains the structural genes coding for the nine subunits of the enzyme complex, gene ntpD; atpB (Q2EQR5): gene ntpB; strain ATCC 43024, ntpFIKECGABD operon contains the structural genes coding for the nine subunits of the enzyme complex, gene ntpB; ntpA (Q2EQR6): gene ntpA; strain ATCC 43024, ntpFIKECGABD operon contains the structural genes coding for the nine subunits of the enzyme complex, gene ntpA; ntpG (Q2EQR7): gene ntpG; strain ATCC 43024, ntpFIKECGABD operon contains the structural genes coding for the nine subunits of the enzyme complex, gene ntpG; SAMN05660865_00859 (Q2EQR8): gene ntpC; strain ATCC 43024, ntpFIKECGABD operon contains the structural genes coding for the nine subunits of the enzyme complex, gene ntpC; atpE (Q2EQR9): gene ntpE; strain ATCC 43024, ntpFIKECGABD operon contains the structural genes coding for the nine subunits of the enzyme complex, gene ntpE; SAMN05660865_00861 (Q2EQS0): gene ntpK; strain ATCC 43024, ntpFIKECGABD operon contains the structural genes coding for the nine subunits of the enzyme complex, gene ntpK; SAMN05660865_00862 (Q2EQS1): gene ntpI; strain ATCC 43024, ntpFIKECGABD operon contains the structural genes coding for the nine subunits of the enzyme complex, gene ntpI; SAMN05660865_00863 (Q2EQS2): gene ntpF; strain ATCC 43024, ntpFIKECGABD operon contains the structural genes coding for the nine subunits of the enzyme complex, gene ntpF) [Ubbink-Kok 2006]
Natural substrates and products in Caloramator fervidus: ATP + H2O => ADP + phosphate (the V-type ATPase pumps Na+ ions out of the cell against the sodium ion motive force at the expense of the hydrolysis of ATP. The enzyme complex consists of an integral membrane part V0 that is responsible for the translocation of the Na+ ions and a cytoplasmic, membrane associated part V1 that hydrolyzes ATP, it functions as two coupled molecular motors) [Ubbink-Kok 2006]
Substrates and products in Caloramator fervidus: ATP + H2O => ADP + phosphate [Ubbink-Kok 2006]
Localisation in Caloramator fervidus: cytosol [Ubbink-Kok 2006]; membrane [Ubbink-Kok 2006]
Subunits in Caloramator fervidus: x * 10000, G subunit, SDS-PAGE, x * 11600, about, G subunit, sequence calculation [Ubbink-Kok 2006]; x * 12000, F subunit, SDS-PAGE, x * 12300, about, F subunit, sequence calculation [Ubbink-Kok 2006]; x * 17000, K subunit, SDS-PAGE, x * 17600, about, K subunit, sequence calculation [Ubbink-Kok 2006]; x * 25500, D subunit, SDS-PAGE, x * 24300, about, D subunit, sequence calculation [Ubbink-Kok 2006]; x * 26000, E subunit, SDS-PAGE, x * 22700, about, E subunit, sequence calculation [Ubbink-Kok 2006]; x * 37000, C subunit, SDS-PAGE, x * 38400, about, C subunit, sequence calculation [Ubbink-Kok 2006]; x * 51000, B subunit, SDS-PAGE, x * 51200, about, B subunit, sequence calculation [Ubbink-Kok 2006]; x * 66000, A subunit, SDS-PAGE, x * 66000, about, A subunit, sequence calculation [Ubbink-Kok 2006]; x * 72300, I subunit, SDS-PAGE, x * 72300, about, I subunit, sequence calculation [Ubbink-Kok 2006]; the enzyme complex consists of an integral membrane part V0 and a cytoplasmic, membrane-associated part V1, V0 is built of subunits K and I, V1 consists of seven subunits, termed A, B, C, D, E, F, and G, to determine the identity of the proteins in two pairs of subunits, the nine subunits of the enzyme complex are separated by tryptic digestion of the protein bands followed by mass spectrometric analysis of the peptides [Ubbink-Kok 2006]
Molecular weight in Caloramator fervidus: 10000 Da (x * 10000, G subunit, SDS-PAGE, x * 11600, about, G subunit, sequence calculation) [Ubbink-Kok 2006]; 11600 Da (x * 10000, G subunit, SDS-PAGE, x * 11600, about, G subunit, sequence calculation) [Ubbink-Kok 2006]; 12000 Da (x * 12000, F subunit, SDS-PAGE, x * 12300, about, F subunit, sequence calculation) [Ubbink-Kok 2006]; 12300 Da (x * 12000, F subunit, SDS-PAGE, x * 12300, about, F subunit, sequence calculation) [Ubbink-Kok 2006]; 17000 Da (x * 17000, K subunit, SDS-PAGE, x * 17600, about, K subunit, sequence calculation) [Ubbink-Kok 2006]; 17600 Da (x * 17000, K subunit, SDS-PAGE, x * 17600, about, K subunit, sequence calculation) [Ubbink-Kok 2006]; 22700 Da (x * 26000, E subunit, SDS-PAGE, x * 22700, about, E subunit, sequence calculation) [Ubbink-Kok 2006]; 24300 Da (x * 25500, D subunit, SDS-PAGE, x * 24300, about, D subunit, sequence calculation) [Ubbink-Kok 2006]; 25500 Da (x * 25500, D subunit, SDS-PAGE, x * 24300, about, D subunit, sequence calculation) [Ubbink-Kok 2006]; 26000 Da (x * 26000, E subunit, SDS-PAGE, x * 22700, about, E subunit, sequence calculation) [Ubbink-Kok 2006]; 37000 Da (x * 37000, C subunit, SDS-PAGE, x * 38400, about, C subunit, sequence calculation) [Ubbink-Kok 2006]; 38400 Da (x * 37000, C subunit, SDS-PAGE, x * 38400, about, C subunit, sequence calculation) [Ubbink-Kok 2006]; 51000 Da (x * 51000, B subunit, SDS-PAGE, x * 51200, about, B subunit, sequence calculation) [Ubbink-Kok 2006]; 51200 Da (x * 51000, B subunit, SDS-PAGE, x * 51200, about, B subunit, sequence calculation) [Ubbink-Kok 2006]; 66000 Da (x * 66000, A subunit, SDS-PAGE, x * 66000, about, A subunit, sequence calculation) [Ubbink-Kok 2006]; 72300 Da (x * 72300, I subunit, SDS-PAGE, x * 72300, about, I subunit, sequence calculation) [Ubbink-Kok 2006]
Cloning in Caloramator fervidus: ntp operon, DNA and amino acid sequence determination and analysis, expression in Escherichia coli strain DH5alpha [Ubbink-Kok 2006]
Names used in Caloramator fervidus: Na+ V-ATPase [Ubbink-Kok 2006]; Ntp [Ubbink-Kok 2006]

References:
[Takase 1999] Takase, K.; Yamato, I.; Igarashi, K.; Kakinuma, Y. Indespensable glutamic acid residue-139 of NtpK proteolipid in the reaction of vacuolar Na+-translocating ATPase in Enterococcus hirae (1999), Biosci. Biotechnol. Biochem., 63, 1125-1129.
[Takase 1994] Takase, K.; Kakinuma, S.; Yamato, I.; Konishi, K.; Igarashi, K.; Kakinuma, Y. Sequencing and characterization of the ntp gene cluster for vacuolar-type Na+-translocating ATPase of Enterococcus hirae (1994), J. Biol. Chem., 269, 11037-11044.
[Solioz 1994] Solioz, M.; Davies, K. Operon of vacuolar-type Na+-ATPase of Enterococcus hirae (1994), J. Biol. Chem., 269, 9453-9459.
[Rahlfs 1997] Rahlfs, S.; Muller, V. Sequence of subunit c of the Na+-translocating F1F0 ATPase of Acetobacterium woodii: proposal for determinats of Na+ specificity as revealed by sequence comparison (1997), FEBS Lett., 404, 269-271.
[Forster 1995] Forster, A.; Daniel, R.; Muller, V. The Na+-translocating ATPase of Acetobacterium woodii is a F1F0-type enzyme as deduced from the primary structure of its beta, gamma and epsilon subunits (1995), Biochim. Biophys. Acta, 1229, 393-397.
[Murata 2000] Murata, T.; Igarashi, K.; Kakinuma, Y.; Yamato, I. Na+ binding of V-type Na+-ATPase in Enterococcus hirae (2000), J. Biol. Chem., 275, 13415-13419.
[Murata 1997] Murata, T.; Takase, K.; Yamato, I.; Igarashi, K.; Kakinuma, Y. Purification and reconstitution of Na+-translocating vacuolar ATPase from Enterococcus hirae (1997), J. Biol. Chem., 272, 24885-24890.
[Kakinuma 1999] Kakinuma, Y.; Yamato, I.; Murata, T. Structure and function of vacuolar Na+-translocating ATPase in Enterococcus hirae (1999), J. Bioenerg. Biomembr., 31, 7-14.
[Murata 1996] Murata, T.; Yamato, I.; Igarashi, K.; Kakinuma, Y. Intracellular Na+ regulates transcription of the ntp operon encoding a vacuolar-type Na+-translocating ATPase in Enterococcus hirae (1996), J. Biol. Chem., 271, 23661-23666.
[Kakinuma 1994] Kakinuma, Y.; Igarashi, K. Purification and characterization of the catalytic moiety of vacuolar-type Na+-ATPase from Enterococcus hirae (1994), J. Biochem., 116, 1302-1308.
[Reidlinger 1994] Reidlinger, J.; Muller, V. Purification of ATP synthase from Acetobacterium woodii and identification as a Na+-translocating F1F0-type enzyme (1994), Eur. J. Biochem., 223, 275-283.
[Muller 2001] Muller, V.; Aufurth, S.; Rahlfs, S. The Na(+) cycle in Acetobacterium woodii: identification and characterization of a Na(+) translocating F(1)F(0)-ATPase with a mixed oligomer of 8 and 16 kDa proteolipids (2001), Biochim. Biophys. Acta, 1505, 108-120.
[Murata 2001] Murata, T.; Kawano, M.; Igarashi, K.; Yamato, I.; Kakinuma, Y. Catalytic properties of Na(+)-translocating V-ATPase in Enterococcus hirae (2001), Biochim. Biophys. Acta, 1505, 75-81.
[Murata 2002] Murata, T.; Yoshikawa, Y.; Hosaka, T.; Takase, K.; Kakinuma, Y.; Yamato, I.; Kikuchi, T. Nucleotide-binding sites in V-type Na+-ATPase from Enterococcus hirae (2002), J. Biochem., 132(5), 789-794.
[Kawano 2002] Kawano, M.; Igarashi, K.; Yamato, I.; Kakinuma, Y. Arginine residue at position 573 in Enterococcus hirae vacuolar-type ATPase NtpI subunit plays a crucial role in Na+ translocation (2002), J. Biol. Chem., 277, 24405-24410.
[Murata 2005a] Murata, T.; Yamato, I.; Kakinuma, Y. Structure and mechanism of vacuolar Na+-translocating ATPase from Enterococcus hirae (2005), J. Bioenerg. Biomembr., 37, 411-413.
[Murata 2005b] Murata, T.; Yamato, I.; Kakinuma, Y.; Leslie, A.G.; Walker, J.E. Structure of the rotor of the V-Type Na+-ATPase from Enterococcus hirae (2005), Science, 308, 654-659.
[Ubbink-Kok 2006] Ubbink-Kok, T.; Nijland, J.; Slotboom, D.J.; Lolkema, J.S. The ntp operon encoding the Na+ V-ATPase of the thermophile Caloramator fervidus (2006), Arch. Microbiol., 186, 513-517.
[Yamamoto 2008] Yamamoto, M.; Unzai, S.; Saijo, S.; Ito, K.; Mizutani, K.; Suno-Ikeda, C.; Yabuki-Miyata, Y.; Terada, T.; Toyama, M.; Shirouzu, M.; Kobayashi, T.; Kakinuma, Y.; Yamato, I.; Yokoyama, S.; Iwata, S.; Murata, T. Interaction and stoichiometry of the peripheral stalk subunits NtpE and NtpF and the N-terminal hydrophilic domain of NtpI of Enterococcus hirae V-ATPase (2008), J. Biol. Chem., 283, 19422-19431.
[Murata 2008] Murata, T.; Yamato, I.; Kakinuma, Y.; Shirouzu, M.; Walker, J.E.; Yokoyama, S.; Iwata, S. Ion binding and selectivity of the rotor ring of the Na+-transporting V-ATPase (2008), Proc. Natl. Acad. Sci. USA, 105, 8607-8612.